Organism: Xylella fastidiosa (strain M12)

Member: Bifunctional protein GlmU, gene glmU (Xfasm12_0482), UniProt B0U595, EC 2.7.7.23, 2.3.1.157
  alpha-D-glucosamine 1-phosphate + acetyl-CoA = N-acetyl-alpha-D-glucosamine 1-phosphate + CoA + H(+) [RHEA:13725]
  N-acetyl-alpha-D-glucosamine 1-phosphate + UTP + H(+) = UDP-N-acetyl-alpha-D-glucosamine + diphosphate [RHEA:13509]
  Cofactors: Mg(2+)
  Location: Cytoplasm
  Function: Catalyzes the last two sequential reactions in the de novo biosynthetic pathway for UDP-N-acetylglucosamine (UDP-GlcNAc). The C-terminal domain catalyzes the transfer of acetyl group from acetyl coenzyme A to glucosamine-1-phosphate (GlcN-1-P) to produce N-acetylglucosamine-1-phosphate (GlcNAc-1-P), which is converted into UDP-GlcNAc by the transfer of uridine 5-monophosphate (from uridine 5-triphosphate), a reaction catalyzed by the N-terminal domain.
  Evidence for the pathway: by sequence model
Member: Lipid-A-disaccharide synthase, gene lpxB (Xfasm12_0353), UniProt B0U236, EC 2.4.1.182
  a lipid X + a UDP-2-N,3-O-bis[(3R)-3-hydroxyacyl]-alpha-D-glucosamine = a lipid A disaccharide + UDP + H(+) [RHEA:67828]
  Function: Condensation of UDP-2,3-diacylglucosamine and 2,3-diacylglucosamine-1-phosphate to form lipid A disaccharide, a precursor of lipid A, a phosphorylated glycolipid that anchors the lipopolysaccharide to the outer membrane of the cell.
  Evidence for the pathway: by sequence model
Member: UDP-3-O-acylglucosamine N-acyltransferase, gene lpxD (Xfasm12_0356), UniProt B0U239, EC 2.3.1.191
  a UDP-3-O-[(3R)-3-hydroxyacyl]-alpha-D-glucosamine + a (3R)-hydroxyacyl-[ACP] = a UDP-2-N,3-O-bis[(3R)-3-hydroxyacyl]-alpha-D-glucosamine + holo-[ACP] + H(+) [RHEA:53836]
  Function: Catalyzes the N-acylation of UDP-3-O-acylglucosamine using 3-hydroxyacyl-ACP as the acyl donor. Is involved in the biosynthesis of lipid A, a phosphorylated glycolipid that anchors the lipopolysaccharide to the outer membrane of the cell.
  Evidence for the pathway: by sequence model

Pathway: LPS lipid A biosynthesis (bacterial outer membrane biogenesis) in Xylella fastidiosa (strain M12).
